Reaction: Glucose 6-phosphate + GDPglucose <-> GDP + Trehalose 6-phosphate (SABIO-RK)

Mycobacterium tuberculosis: alpha,alpha-trehalose-phosphate synthase (GDP-forming) (EC 2.4.1.36), otsA (P9WN11). Source: Trehalose-phosphate synthase of Mycobacterium tuberculosis. Cloning, expression and properties of the recombinant enzyme (PMID 12473104).
  - GDPglucose + Glucose 6-phosphate => GDP + Trehalose 6-phosphate; rate law Michaelis-Menten; recombinant; 37 °C; Km(GDPglucose) 0.016 M, concentration(GDPglucose) 0 to 0.04 M, concentration(Glucose 6-phosphate) 0.02 M
  - Glucose 6-phosphate + GDPglucose => Trehalose 6-phosphate + GDP; rate law Michaelis-Menten; recombinant; 37 °C; concentration(GDPglucose) 0.05 M, concentration(Glucose 6-phosphate) 0 to 0.02 M, Km(Glucose 6-phosphate) 0.004 M